G3BP2
Type: protein
Organism: Homo sapiens
Identifier: Q9UN86
Protein name: Ras GTPase-activating protein-binding protein 2

Targets:
- G3BP2 up-regulates Stress_granules (phenotype) (indirect). PMID 23279204
- G3BP2 up-regulates the activity of G3BP1 by binding. PMID 23279204
- G3BP2 down-regulates the activity of MDM2 by binding. PMID 17297477
- G3BP2 down-regulates the activity of NFKBIA by relocalization. PMID 10969074